MNXR149297: N-methylcoclaurine 3'-hydroxylase

Reaction: (S)-3'-hydroxy-N-methylcoclaurine + NADP(+) + H2O = H(+) + O2 + NADPH + (S)-N-methylcoclaurine
Mass and charge balanced.
Compounds:
- (S)-3'-hydroxy-N-methylcoclaurine (MNXM1452; chebi:58010), C18H22NO4, charge 1, SMILES COC1=CC2=C(C=C1O)[C@H](CC1=CC=C(O)C(O)=C1)[NH+](C)CC2
- NADP(+) (MNXM5; chebi:58349), C21H25N7O17P3, charge -3, SMILES NC(=O)C1=CC=C[N+]([C@@H]2O[C@H](COP(=O)([O-])OP(=O)([O-])OC[C@H]3O[C@@H](N4C=NC5=C4N=CN=C5N)[C@H](OP(=O)([O-])[O-])[C@@H]3O)[C@@H](O)[C@H]2O)=C1
- H2O (WATER; mnx:WATER), H2O, charge 0, SMILES [H]O[H]
- H(+) (MNXM1; mnx:PROTON), H, charge 1, SMILES [H+]
- O2 (MNXM735438; chebi:15379), O2, charge 0, SMILES O=O
- NADPH (MNXM738702; chebi:57783), C21H26N7O17P3, charge -4, SMILES NC(=O)C1=CN([C@@H]2O[C@H](COP(=O)([O-])OP(=O)([O-])OC[C@H]3O[C@@H](N4C=NC5=C4N=CN=C5N)[C@H](OP(=O)([O-])[O-])[C@@H]3O)[C@@H](O)[C@H]2O)C=CC1
- (S)-N-methylcoclaurine (MNXM934; chebi:57993), C18H22NO3, charge 1, SMILES COC1=CC2=C(C=C1O)[C@H](CC1=CC=C(O)C=C1)[NH+](C)CC2
EC numbers: 1.14.13.71 (Transferred entry: 1.14.14.102); 1.14.14.102 (N-methylcoclaurine 3'-monooxygenase)

The same reaction in each source database:
- SABIO-RK 5325: H+ + NADPH + O2 + (S)-N-Methylcoclaurine = H2O + NADP+ + 3'-Hydroxy-N-methyl-(S)-coclaurine
- ModelSEED rxn03997 (N-methylcoclaurine 3'-hydroxylase; (S)-N-methylcoclaurine,NADPH:oxygen oxidoreductase (3'-hydroxylating); N-methylcoclaurine 3'-monooxygenase; R05732): NADPH + O2 + H+ + (S)-N-Methylcoclaurine = H2O + NADP + (S)-3'-Hydroxy-N-methylcoclaurine
